Reaction: (R)-mevalonate (MNXM1105057) [side 1] = (R)-mevalonate (MNXM1105057) [side 2]
Mass and charge balanced. Transport between compartments.
Compounds:
- (R)-mevalonate (MNXM1105057; chebi:36464), C6H11O4, charge -1, SMILES C[C@@](O)(CCO)CC(=O)[O-]

The same reaction in each source database:
- BiGG: (R)-mevalonate [model boundary] = (R)-mevalonate [extracellular]
- BiGG: R  Mevalonate C6H11O4 [model boundary] = R  Mevalonate C6H11O4 [extracellular]
- BiGG: (R)-mevalonate [cytosol] = (R)-mevalonate [extracellular]
- BiGG: R  Mevalonate C6H11O4 [extracellular] = R  Mevalonate C6H11O4 [cytosol]
- BiGG: R  Mevalonate C6H11O4 [peroxisome] = R  Mevalonate C6H11O4 [cytosol]
- ModelSEED: Mevalonic acid [inside] = Mevalonic acid [outside]
- VMH: (R)-mevalonate [cytosol] => (R)-mevalonate [extracellular]
- VMH: (R)-mevalonate [cytosol] => (R)-mevalonate [peroxisome]

Names: EX mevR; Exchange of (R)-Mevalonate; Transport of (R)-Mevalonate; MCT 1 Transport reaction; Transport of (R)-mevalonate, mitochondrial; Transport of (R)-mevalonate; U141; TR_met974_c_r

Source identifiers: BiGG EX_mevR_e, BiGG EX_mev__R_e, BiGG MEVRt, BiGG MEV_Rt, BiGG r0954, ModelSEED rxn13122, ModelSEED rxn31992, VMH MEV_Rt, VMH r0954
MetaNetX MNXR105406
